Protein: DYRK2 (dual specificity tyrosine phosphorylation regulated kinase 2)
Species: Homo sapiens
Database: PhosphoSitePlus regulatory sites
Protein type: EC 2.7.12.1; KINASE; Kinase, protein; Protein kinase, CMGC; Protein kinase, dual-specificity (non-receptor)
UniProt: Q92630-2

Modified sites with a known effect (14):
- T32 phosphorylation: SNKRTVLtTQPNGLT | function: intracellular localization; enzymatic activity, inhibited | process: cell cycle regulation; apoptosis, induced | PMID 34363019
- T33 phosphorylation: NKRTVLTtQPNGLTT | function: enzymatic activity, inhibited | process: cell cycle regulation; apoptosis, induced | PMID 34363019
- T82 phosphorylation: KVKATPMtPEQAMKQ | function: intracellular localization | process: cell cycle regulation; apoptosis, induced | PMID 34363019
- T106 phosphorylation: NKRTVLTtQPNGLTT | function: protein stabilization; molecular association, regulation; intracellular localization | protein binding: MDM2 (disrupted) | PMID 19965871
- Y309 phosphorylation: EHQRVYTyIQSRFYR | domain Pkinase | process: cell cycle regulation; apoptosis, induced | PMID 34363019
- S442 phosphorylation: IELLGMPsQKLLDAS | domain Pkinase | function: enzymatic activity, induced | process: apoptosis, altered | note: p53-mediated apoptosis | PMID 19965871
- S483 phosphorylation: SVKRITEsTGAITSI | process: cell cycle regulation; apoptosis, induced | PMID 34363019
- T484 phosphorylation: VKRITEStGAITSIS | function: intracellular localization | process: cell cycle regulation; apoptosis, induced | PMID 34363019
- T488 phosphorylation: TESTGAItSISKLPP | process: cell cycle regulation; apoptosis, induced | PMID 34363019
- S489 phosphorylation: ESTGAITsISKLPPP | function: intracellular localization | process: cell cycle regulation; apoptosis, induced | PMID 34363019
- S497 phosphorylation: ISKLPPPsSSASKLR | process: cell cycle regulation; apoptosis, induced | PMID 34363019
- S498 phosphorylation: SKLPPPSsSASKLRT | function: enzymatic activity, induced | process: cell cycle regulation; apoptosis, induced | PMID 34363019
- S499 phosphorylation: KLPPPSSsASKLRTN | function: enzymatic activity, induced | process: cell cycle regulation; apoptosis, induced | PMID 34363019
- S501 phosphorylation: PPPSSSAsKLRTNLA | function: enzymatic activity, induced | process: cell cycle regulation; apoptosis, induced | PMID 34363019
